Relations of Homo sapiens RSPH10B in Comparative Toxicogenomics Database, through Pathway Commons

RSPH10B is affected by S-(1,2-dichlorovinyl)-L-cysteine [PMID 35811015]; acrylamide [PMID 32763439]; afimoxifene [PMID 21233418]; aristolochic acid A [PMID 33212167]; benzo[a]pyrene [PMID 21839799, 22316170, 27901495]; butanal [PMID 26079696]; cadmium atom [PMID 24376830]; estrogen [PMID 21233418]; propanal [PMID 26079696]; silicon dioxide [PMID 23806026].